Organism: Mus musculus
Source: CORUM
Purification: coimmunoprecipitation
Reference: PMID 10891441

Subunits (2):
- Csf2rb (colony stimulating factor 2 receptor, beta, low-affinity (granulocyte-macrophage)): Cytokine receptor common subunit beta 
- Shc1 (src homology 2 domain-containing transforming protein C1): SHC-transforming protein 1

Complex: Il3rb1-Shc complex, IL-3 stimulated
The authors describe that Shc-Ship and Shc-Il3rb1 exist as separate complexes. They further propose that the interaction between Shc and the Il3rb1 subunit seems to be transient and of a lower affinity than the association of Shc with Ship.
Functions: signaling
